TASOR2 (Homo sapiens): relations recorded in Comparative Toxicogenomics Database
Pathway Commons computed the links between genes from records about chemicals. Many just mean that two genes share a chemical or a treatment in the cited papers.

TASOR2 has its expression controlled by NOG [PMID 27188386].
TASOR2 has its state changed by AQP7 [PMID 11972053, 32406909]; AQP9 [PMID 11972053, 19341753, 32406909]; AS3MT [PMID 28537708, 32406909]; CTSL [PMID 23968587, 32406909]; GSTO1 [PMID 16930657, 32406909]; PNP [PMID 12928150, 19248796, 32406909]; SLCO1B1 [PMID 16479312, 32406909].
TASOR2 is affected by (-)-demecolcine [PMID 23649840]; 17beta-estradiol [PMID 31614463]; 2,3,7,8-tetrachlorodibenzodioxine [PMID 20106945, 21632981, 32109520]; 4,4'-sulfonyldiphenol [PMID 31601247]; Copper [PMID 20971185]; FR900359 [PMID 37730182]; Resveratrol [PMID 23557933]; Vincristine [PMID 23649840]; all-trans-retinoic acid [PMID 33167477]; aristolochic acid A [PMID 33212167]; arsenite(3-) [PMID 32406909]; benzo[a]pyrene [PMID 20064835, 27901495]; benzo[a]pyrene diol epoxide I [PMID 19150397]; bortezomib [PMID 20977926]; caffeine [PMID 35688186]; cisplatin [PMID 27594783]; coumarin [PMID 35688186]; cyclosporin A [PMID 20106945]; dorsomorphin [PMID 27188386]; doxorubicin [PMID 29803840]; ethyl methanesulfonate [PMID 23649840]; formaldehyde [PMID 20655997, 23649840]; ivermectin [PMID 32959892]; lead(0) [PMID 19921347]; methyl methanesulfonate [PMID 23649840].
TASOR2 is affected by methylmercury chloride [PMID 28001369]; silicon dioxide [PMID 25895662]; thimerosal [PMID 27188386]; trichostatin A [PMID 26272509, 27188386].
TASOR2 is in a complex with G3BP1.